Pathway figure: An artificial cell capable of signal transduction mediated by ADRB2 for the regulation of glycogenolytic metabolism
Paper: An artificial cell capable of signal transduction mediated by ADRB2 for the regulation of glycogenolysis. Yanhao Liu, et al. Nat Commun. 2026;17(NA). PMC12916806, F1
Automatic matches of the figure's words to Homo sapiens gene names (unchecked): CAMP

Caption: a The signal transduction from extracellular ISO into intracellular cAMP and subsequent regulation of glycogenolytic metabolic pathway inside an artificial cell; ISO: isoproterenol; ADRB2: β2-adrenergic receptor; Gsα: Gs subunit α; ADCY5: adenylate cyclase V; PKA: Protein kinase A; PhK: Phosphorylase kinase; PYGM: Glycogen phosphorylase; PGM: Phosphoglucomutase; G6PDH: Glucose-6-phosphate dehydrogenase; GDP: Guanosine diphosphate; GTP: Guanosine triphosphate; ATP: Adenosine triphosphate; cAMP: Cyclic adenosine monophosphate; G-1-P: Glucose 1-phosphate; G-6-P: Glucose-6-phosphate; 6-PGL: 6-Phosphoglucono-lactone; NADP⁺(H): Nicotinamide adenine dinucleotide phosphate. Created in BioRender. Liu, Y. (2025) https://BioRender.com/689u8j4. b Chemical reaction equations involved in the signal transduction and glycogenolytic metabolism; ADCY5: Adenylate cyclase V; p-PYGM: Phosphorylated glycogen phosphorylase
